Tubulin alpha-1C chain (gene TUBA1C, UniProt Q9BQE3, HMDBP08595, locus 12q13.12); also called Alpha-tubulin 6, Tubulin alpha-6 chain

Organism: Homo sapiens
EC: 3.6.5.-
Location: Cytoplasmic
General function: Involved in structural molecule activity
Specific function: Tubulin is the major constituent of microtubules. It binds two moles of GTP, one at an exchangeable site on the beta chain and one at a non-exchangeable site on the alpha-chain
Domains: Tubulin (PF00091), Tubulin_C (PF03953)

Associated metabolites
Guanosine triphosphate

Gene Ontology
Component: microtubule; macromolecular complex; protein complex
Function: guanyl nucleotide binding; gtpase activity; structural molecule activity; gtp binding; guanyl ribonucleotide binding; binding; nucleoside-triphosphatase activity; purine nucleotide binding; pyrophosphatase activity; hydrolase activity, acting on acid anhydrides, in phosphorus-containing anhydrides; hydrolase activity, acting on acid anhydrides; hydrolase activity; catalytic activity; nucleotide binding
Process: protein complex assembly; cellular process; cellular component organization or biogenesis; cellular component organization; cellular component assembly; macromolecular complex assembly; cellular protein complex assembly; microtubule-based process; microtubule-based movement; protein polymerization

References
PMID 15489334, PMID 15592455, PMID 19608861, PMID 18669648, PMID 19690332, PMID 18691976, PMID 17081983, PMID 19413330, PMID 19007248, PMID 19524510